Type: protein
Organism: Homo sapiens

Curated causal relations that act on it:
IRX1 (Iroquois-class homeodomain protein IRX-1) represses the expression of [this protein] by transcriptional regulation (indirect).
  Evidence (PMID 20440264; Homo sapiens): We identified a number of target genes by global microarray analysis after IRX1 transfection combined with real-time PCR and chromatin immunoprecipitation assay.  Downregulation of BDKRB2, [this protein], HIST2H2BE, FGF7, PTGER1, NPTX1, EGR1, COL9A3, CUGBP2, DKK3 and BPI was confirmed.

Regulated entity: PHYHIPL
Identifier: Q96FC7
Protein name: Phytanoyl-CoA hydroxylase-interacting protein-like